Organism: Caenorhabditis elegans

Components:
nfya-1 (Nuclear transcription factor Y subunit nfya-1, UniProt G5EEG1)
nfyc-1 (Nuclear transcription factor Y subunit nfyc-1, UniProt O17072)
nfyb-1 (Nuclear transcription factor Y subunit nfyb-1, UniProt O17286)

Evidence: biological system reconstruction evidence based on inference from background scientific knowledge used in manual assertion (ECO:0005547)
References: PMID 17574230, PMID 23933492, PMID 25873636

Complex: CCAAT-binding factor complex, nfya-1 variant
Complex Portal accession: CPX-5666

Transcription factor complex, which binds to the 5'-CCAAT-3' box motif found in the promoters of its target genes to regulate their expression. Represses the expression of the T-box transcription factor tbx-2 (Q19691) throughout larval development, which restricts its expression to certain tissue types. May act to repress txb-2 expression in conjunction with tbx-2 itself, which has an autoregulatory role. Negatively regulates the expression of the homeobox protein egl-5 (P17486) to spatially restrict its expression in tissues such as the head. May regulate egl-5 expression in association with the Polycomb Repressive Complex 2 (CPX-368).

Properties: Heterotrimer. nfyb-1 and nfyc-1 directly interact to form a dimer, which is required for association of a third subunit nfya-1 or nfya-2 (CPX-5667.1). Formation of this trimer is required for DNA binding.

Gene Ontology: regulation of gene expression (GO:0010468); tissue development (GO:0009888); CCAAT-binding factor complex (GO:0016602); DNA-binding transcription repressor activity (GO:0001217)